Increased, HIF-1 alpha transcription leads to Increased, HIF-1 heterodimer
Key event relationship 803, AOP-Wiki
Upstream event: Increased, HIF-1 alpha transcription
Downstream event: Increased, HIF-1 heterodimer

Part of:
- Unknown MIE leading to reproductive dysfunction via increased HIF-1alpha transcription (AOP 123)